MNXR199496: reaction in the MetaNetX namespace

Reaction: 4-O-demethylsphaerophorin (MNXM1559576) + a reduced flavin (MNXM728238) + O2 (MNXM735438) = 4-O-demethylgrayanate (MNXM1559578) + an oxidized flavin (MNXM729100) + 2 H2O (WATER)
Not balanced or not checked.
EC numbers: 1.14.19

The same reaction in each source database:
- MetaCyc RXN-22731: 4-O-demethylsphaerophorin + dioxygen + a reduced [NADPH-hemoprotein reductase] => 4-O-demethylgrayanate + an oxidized [NADPH-hemoprotein reductase] + 2 H2O
